Pathway figure: Alpha-fetoprotein in the tumor microenvironment of hepatocellular carcinoma
Paper: The role of alpha-fetoprotein in the tumor microenvironment of hepatocellular carcinoma. Yan Lu, et al. Front Oncol. 2024;14:1363695. PMC11039944, F2
Possible Homo sapiens genes, matched automatically to the figure's text: AFP, CD44, EPCAM, CXCR4

Caption: AFP can promote the expansion of LCSCs. AFP upregulates the expression of CD133/CD44 and EPCAM by activating the PI3K/AKT signaling pathway, thereby promoting the expansion of LCSCs. In addition, AFP can directly upregulate the expression of LCSCs marker proteins K19 and CXCR4 to accelerate liver cancer progression.
